EC 1.21.4.5: tetrachlorohydroquinone reductive dehalogenase

Class: Oxidoreductases (EC 1.-.-.-) > Catalyzing the reaction X-H + Y-H = 'X-Y' (EC 1.21.-.-) > With a disulfide as acceptor (EC 1.21.4.-)
Reaction catalysed:
- 2,6-dichlorohydroquinone + glutathione disulfide + chloride + H(+) = 2,3,6-trichlorohydroquinone + 2 glutathione
- 2,3,6-trichlorohydroquinone + glutathione disulfide + chloride = 2,3,5,6-tetrachlorohydroquinone + 2 glutathione
Rhea reactions: 2,3,6-trichlorohydroquinone + glutathione disulfide + chloride = 2,3,5,6-tetrachlorohydroquinone + 2 glutathione (RHEA:56828); 2,6-dichlorohydroquinone + glutathione disulfide + chloride + H(+) = 2,3,6-trichlorohydroquinone + 2 glutathione (RHEA:56832)
Comments:
- The enzyme, characterized from the bacterium Sphingobium chlorophenolicum, converts tetrachlorohydroquinone to 2,6-dichlorohydroquinone in two steps, via 2,3,6-trichlorohydroquinone, using glutathione as the reducing agent.
- The enzyme is sensitive to oxidation - when an internal L-cysteine residue is oxidized, the enzyme produces 2,3,5-trichloro-6-(glutathion-S-yl)-hydroquinone and 2,6-dichloro-3-(glutathion-S-yl)-hydroquinone instead of its normal products.
Pathways recorded on its proteins:
- Xenobiotic degradation; pentachlorophenol degradation (1)

Swiss-Prot proteins (1 in 1 organisms):
- Sphingobium chlorophenolicum: pcpC (Q03520)
